Curated chemical-gene interactions, Comparative Toxicogenomics Database
Organism: Homo sapiens

The compound results in increased expression of protein:
- ZFAND2A (PMID 31540997)

Interactions in context:
- the compound inhibits the reaction [10-(octyloxy)decyl-2-(trimethylammonium)ethyl phosphate results in decreased expression of LAT2 protein] (PMID 23001822)
- the compound inhibits the reaction [perifosine results in decreased expression of LAT2 protein] (PMID 23001822)

Effects on cell and tissue processes:
- [the compound results in increased susceptibility to Aprepitant] which results in decreased cell growth, in Precursor Cells, B-Lymphoid, Cell Line, Tumor (PMID 30145367)
- [the compound results in increased susceptibility to Aprepitant] which results in decreased cell population proliferation, in Precursor Cells, B-Lymphoid, Cell Line, Tumor (PMID 30145367)

Compound: ixazomib (MeSH C548400)
